cyclic guanosine monophosphate-adenosine monophosphate
Mus musculus, Comparative Toxicogenomics Database, MeSH C584311

Cyclic guanosine monophosphate-adenosine monophosphate results in increased expression of mRNA:
- Il6, Tnf (PMID 36958387)
- Ifnb1 (PMID 33072095)

Cyclic guanosine monophosphate-adenosine monophosphate results in increased phosphorylation of protein:
- Irf3, Sting1 (PMID 36958387)

Interactions in context:
- OGG1 gene mutant form promotes the reaction [cyclic guanosine monophosphate-adenosine monophosphate results in increased expression of IFNB1 mRNA] (PMID 33072095)
- cyclic guanosine monophosphate-adenosine monophosphate promotes the reaction [STING1 protein binds to STING1 protein binds to STING1 protein binds to STING1 protein] (PMID 36958387)
